EC 1.13.11.60: linoleate 8R-lipoxygenase (BRENDA) (part 2 of 3)
Reaction: linoleate + O2 = (8R,9Z,12Z)-8-hydroperoxyoctadeca-9,12-dienoate

IC50:
- 0.0002 mM for N-[(E)-3-(3-phenoxyphenyl)prop-2-enyl]acetohydroxamic acid (pH and temperature not specified in the publication); Gaeumannomyces graminis [Brodowsky 1994b]
- 0.002 mM for N-[(E)-3-(3-phenoxyphenyl)prop-2-enyl]acetohydroxamic acid (pH and temperature not specified in the publication); Gaeumannomyces graminis [Brodowsky 1994a]
- 0.003-0.01 mM for zileuton (pH and temperature not specified in the publication); Gaeumannomyces graminis [Brodowsky 1994a, Brodowsky 1994b]
- 0.02 mM for linoleate-hydroxamic acid (pH and temperature not specified in the publication); Gaeumannomyces graminis [Brodowsky 1994a, Brodowsky 1994b]
- 0.09 mM for nordihydroguaiaretic acid (pH and temperature not specified in the publication); Gaeumannomyces graminis [Brodowsky 1994a, Brodowsky 1994b]
- 0.1 mM for dithiothreitol (pH and temperature not specified in the publication); Gaeumannomyces graminis [Brodowsky 1994a]
- 0.15 mM for eicosatetraynoic acid (pH and temperature not specified in the publication); Gaeumannomyces graminis [Brodowsky 1994a, Brodowsky 1994b]

KM:
- kinetic data of truncated enzymes; Gaeumannomyces graminis, Aspergillus fumigatus [Hoffmann 2010]
- 0.005 mM for palmitoleate (pH 7.2, 24°C); Aspergillus nidulans [Brodhun 2009]
- 0.00671 mM for oleate (pH 7.2, 24°C); Aspergillus nidulans [Brodhun 2009]
- 0.008 mM for linoleate (pH 7.4 25°C); Gaeumannomyces graminis [Su 1996]
- 0.0183 mM for linoleate (pH 7.2, 24°C); Aspergillus nidulans [Brodhun 2009]
- 0.0193 mM for (8R,9Z,12Z)-8-hydroperoxyoctadeca-9,12-dienoate (recombinant enzyme, whole enzyme activity, pH 6.5, 40°C); Colletotrichum gloeosporioides [Seo 2016a]
- 0.0193 mM for linoleate (N-terminal 8-dioxygenase domain, pH 6.5, 40°C); Colletotrichum gloeosporioides [Seo 2016a]
- 0.022 mM for linoleate (bifunctional enzyme, pH 6.5, 40°C); Colletotrichum gloeosporioides [Seo 2016a]
- 0.0226 mM for (11Z)-icos-11-enoic acid (pH 7.2, 24°C); Aspergillus nidulans [Brodhun 2009]
- 0.0264 mM for alpha-linolenate (N-terminal 8-dioxygenase domain, pH 6.5, 40°C); Colletotrichum gloeosporioides [Seo 2016a]
- 0.0264 mM for alpha-linolenate (recombinant enzyme, whole enzyme activity, pH 6.5, 40°C); Colletotrichum gloeosporioides [Seo 2016a]
- 0.0264 mM for linoleic acid (full-length enzyme, at pH 6.5 and 25°C); Penicillium oxalicum [Seo 2019]
- 0.0283 mM for oleic acid (full-length enzyme, at pH 6.5 and 25°C); Penicillium oxalicum [Seo 2019]
- 0.0293 mM for oleate (N-terminal 8-dioxygenase domain, pH 6.5, 40°C); Colletotrichum gloeosporioides [Seo 2016a]
- 0.0293 mM for oleate (recombinant enzyme, whole enzyme activity, pH 6.5, 40°C); Colletotrichum gloeosporioides [Seo 2016a]
- 0.03 mM for O2 (pH 7.4 25°C); Gaeumannomyces graminis [Su 1996]
- 0.0305 mM for palmitoleate (N-terminal 8-dioxygenase domain, pH 6.5, 40°C); Colletotrichum gloeosporioides [Seo 2016a]
- 0.0305 mM for palmitoleate (recombinant enzyme, whole enzyme activity, pH 6.5, 40°C); Colletotrichum gloeosporioides [Seo 2016a]
- 0.0319 mM for eicosadienoate (recombinant enzyme, N-terminal domain activity, pH 6.5, 40°C); Colletotrichum gloeosporioides [Seo 2016a]
- 0.0319 mM for eicosadienoic acid (N-terminal 8-dioxygenase domain, pH 6.5, 40°C); Colletotrichum gloeosporioides [Seo 2016a]
- 0.0324 mM for eicosenoate (recombinant enzyme, N-terminal domain activity, pH 6.5, 40°C); Colletotrichum gloeosporioides [Seo 2016a]
- 0.0324 mM for eicosenoic acid (N-terminal 8-dioxygenase domain, pH 6.5, 40°C); Colletotrichum gloeosporioides [Seo 2016a]
- 0.0329 mM for alpha-linolenic acid (full-length enzyme, at pH 6.5 and 25°C); Penicillium oxalicum [Seo 2019]
- 0.0333 mM for oleate (bifunctional enzyme, pH 6.5, 40°C); Colletotrichum gloeosporioides [Seo 2016a]
- 0.0358 mM for arachidonate (recombinant enzyme, N-terminal domain activity, pH 6.5, 40°C); Colletotrichum gloeosporioides [Seo 2016a]
- 0.0358 mM for arachidonic acid (N-terminal 8-dioxygenase domain, pH 6.5, 40°C); Colletotrichum gloeosporioides [Seo 2016a]
- 0.0368 mM for dihomo-gamma-linolenic acid (N-terminal 8-dioxygenase domain, pH 6.5, 40°C); Colletotrichum gloeosporioides [Seo 2016a]
- 0.0369 mM for dihomo-gamma-linolenate (recombinant enzyme, N-terminal domain activity, pH 6.5, 40°C); Colletotrichum gloeosporioides [Seo 2016a]
- 0.0371 mM for alpha-linolenate (bifunctional enzyme, pH 6.5, 40°C); Colletotrichum gloeosporioides [Seo 2016a]
- 0.0475 mM for palmitoleic acid (full-length enzyme, at pH 6.5 and 25°C); Penicillium oxalicum [Seo 2019]
- 0.048 mM for palmitoleate (bifunctional enzyme, pH 6.5, 40°C); Colletotrichum gloeosporioides [Seo 2016a]

kcat:
- 10.5 s-1 for alpha-linolenate (bifunctional enzyme, pH 6.5, 40°C); Colletotrichum gloeosporioides [Seo 2016a]
- 15 s-1 for linoleate (pH 7.4, 0°C); Gaeumannomyces graminis [Su 1996]
- 17.2 s-1 for dihomo-gamma-linolenate (recombinant enzyme, N-terminal domain activity, pH 6.5, 40°C); Colletotrichum gloeosporioides [Seo 2016a]
- 17.2 s-1 for dihomo-gamma-linolenic acid (N-terminal 8-dioxygenase domain, pH 6.5, 40°C); Colletotrichum gloeosporioides [Seo 2016a]
- 17.7 s-1 for eicosadienoate (recombinant enzyme, N-terminal domain activity, pH 6.5, 40°C); Colletotrichum gloeosporioides [Seo 2016a]
- 17.7 s-1 for eicosadienoic acid (N-terminal 8-dioxygenase domain, pH 6.5, 40°C); Colletotrichum gloeosporioides [Seo 2016a]
- 18.2 s-1 for arachidonate (recombinant enzyme, N-terminal domain activity, pH 6.5, 40°C); Colletotrichum gloeosporioides [Seo 2016a]
- 18.2 s-1 for arachidonic acid (N-terminal 8-dioxygenase domain, pH 6.5, 40°C); Colletotrichum gloeosporioides [Seo 2016a]
- 21.2 s-1 for palmitoleate (N-terminal 8-dioxygenase domain, pH 6.5, 40°C); Colletotrichum gloeosporioides [Seo 2016a]
- 21.2 s-1 for palmitoleate (recombinant enzyme, whole enzyme activity, pH 6.5, 40°C); Colletotrichum gloeosporioides [Seo 2016a]
- 21.4 s-1 for palmitoleic acid (full-length enzyme, at pH 6.5 and 25°C); Penicillium oxalicum [Seo 2019]
- 22 s-1 for eicosenoate (recombinant enzyme, N-terminal domain activity, pH 6.5, 40°C); Colletotrichum gloeosporioides [Seo 2016a]
- 22 s-1 for eicosenoic acid (N-terminal 8-dioxygenase domain, pH 6.5, 40°C); Colletotrichum gloeosporioides [Seo 2016a]
- 24.7 s-1 for oleate (N-terminal 8-dioxygenase domain, pH 6.5, 40°C); Colletotrichum gloeosporioides [Seo 2016a]
- 24.7 s-1 for oleate (recombinant enzyme, whole enzyme activity, pH 6.5, 40°C); Colletotrichum gloeosporioides [Seo 2016a]
- 25.1 s-1 for alpha-linolenate (N-terminal 8-dioxygenase domain, pH 6.5, 40°C); Colletotrichum gloeosporioides [Seo 2016a]
- 25.2 s-1 for alpha-linolenate (recombinant enzyme, whole enzyme activity, pH 6.5, 40°C); Colletotrichum gloeosporioides [Seo 2016a]
- 3.5 s-1 for palmitoleate (pH 7.2, 24°C); Aspergillus nidulans [Brodhun 2009]
- 30.4 s-1 for oleic acid (full-length enzyme, at pH 6.5 and 25°C); Penicillium oxalicum [Seo 2019]
- 32.8 s-1 for linoleic acid (full-length enzyme, at pH 6.5 and 25°C); Penicillium oxalicum [Seo 2019]
- 35 s-1 for (8R,9Z,12Z)-8-hydroperoxyoctadeca-9,12-dienoate (recombinant enzyme, whole enzyme activity, pH 6.5, 40°C); Colletotrichum gloeosporioides [Seo 2016a]
- 35 s-1 for linoleate (N-terminal 8-dioxygenase domain, pH 6.5, 40°C); Colletotrichum gloeosporioides [Seo 2016a]
- 4.34 s-1 for alpha-linolenic acid (full-length enzyme, at pH 6.5 and 25°C); Penicillium oxalicum [Seo 2019]
- 4.86 s-1 for palmitoleate (bifunctional enzyme, pH 6.5, 40°C); Colletotrichum gloeosporioides [Seo 2016a]
- 4.95 s-1 for oleate (pH 7.2, 24°C); Aspergillus nidulans [Brodhun 2009]
- 5.62 s-1 for oleate (bifunctional enzyme, pH 6.5, 40°C); Colletotrichum gloeosporioides [Seo 2016a]
- 5.9 s-1 for (11Z)-icos-11-enoic acid (pH 7.2, 24°C); Aspergillus nidulans [Brodhun 2009]
- 6.3 s-1 for linoleate (pH 7.2, 24°C); Aspergillus nidulans [Brodhun 2009]
- 6.58 s-1 for linoleate (bifunctional enzyme, pH 6.5, 40°C); Colletotrichum gloeosporioides [Seo 2016a]

kcat/KM:
- 100 mM-1 s-1 for palmitoleate (bifunctional enzyme, pH 6.5, 40°C); Colletotrichum gloeosporioides [Seo 2016a]
- 1070 mM-1 s-1 for oleic acid (full-length enzyme, at pH 6.5 and 25°C); Penicillium oxalicum [Seo 2019]
- 1240 mM-1 s-1 for linoleic acid (full-length enzyme, at pH 6.5 and 25°C); Penicillium oxalicum [Seo 2019]
- 130 mM-1 s-1 for alpha-linolenic acid (full-length enzyme, at pH 6.5 and 25°C); Penicillium oxalicum [Seo 2019]
- 170 mM-1 s-1 for oleate (bifunctional enzyme, pH 6.5, 40°C); Colletotrichum gloeosporioides [Seo 2016a]
- 1813.5 mM-1 s-1 for (8R,9Z,12Z)-8-hydroperoxyoctadeca-9,12-dienoate (recombinant enzyme, whole enzyme activity, pH 6.5, 40°C); Colletotrichum gloeosporioides [Seo 2016a]
- 1820 mM-1 s-1 for linoleate (N-terminal 8-dioxygenase domain, pH 6.5, 40°C); Colletotrichum gloeosporioides [Seo 2016a]
- 261 mM-1 s-1 for (11Z)-icos-11-enoic acid (pH 7.2, 24°C); Aspergillus nidulans [Brodhun 2009]
- 340 mM-1 s-1 for alpha-linolenate (bifunctional enzyme, pH 6.5, 40°C); Colletotrichum gloeosporioides [Seo 2016a]
- 344 mM-1 s-1 for linoleate (pH 7.2, 24°C); Aspergillus nidulans [Brodhun 2009]
- 370 mM-1 s-1 for linoleate (bifunctional enzyme, pH 6.5, 40°C); Colletotrichum gloeosporioides [Seo 2016a]
- 450 mM-1 s-1 for palmitoleic acid (full-length enzyme, at pH 6.5 and 25°C); Penicillium oxalicum [Seo 2019]
- 466.1 mM-1 s-1 for dihomo-gamma-linolenate (recombinant enzyme, N-terminal domain activity, pH 6.5, 40°C); Colletotrichum gloeosporioides [Seo 2016a]
- 470 mM-1 s-1 for dihomo-gamma-linolenic acid (N-terminal 8-dioxygenase domain, pH 6.5, 40°C); Colletotrichum gloeosporioides [Seo 2016a]
- 508.4 mM-1 s-1 for arachidonate (recombinant enzyme, N-terminal domain activity, pH 6.5, 40°C); Colletotrichum gloeosporioides [Seo 2016a]
- 510 mM-1 s-1 for arachidonic acid (N-terminal 8-dioxygenase domain, pH 6.5, 40°C); Colletotrichum gloeosporioides [Seo 2016a]
- 554.9 mM-1 s-1 for eicosadienoate (recombinant enzyme, N-terminal domain activity, pH 6.5, 40°C); Colletotrichum gloeosporioides [Seo 2016a]
- 560 mM-1 s-1 for eicosadienoic acid (N-terminal 8-dioxygenase domain, pH 6.5, 40°C); Colletotrichum gloeosporioides [Seo 2016a]
- 679 mM-1 s-1 for eicosenoate (recombinant enzyme, N-terminal domain activity, pH 6.5, 40°C); Colletotrichum gloeosporioides [Seo 2016a]
- 680 mM-1 s-1 for eicosenoic acid (N-terminal 8-dioxygenase domain, pH 6.5, 40°C); Colletotrichum gloeosporioides [Seo 2016a]
- 690 mM-1 s-1 for palmitoleate (N-terminal 8-dioxygenase domain, pH 6.5, 40°C); Colletotrichum gloeosporioides [Seo 2016a]
- 695.1 mM-1 s-1 for palmitoleate (recombinant enzyme, whole enzyme activity, pH 6.5, 40°C); Colletotrichum gloeosporioides [Seo 2016a]
- 700 mM-1 s-1 for palmitoleate (pH 7.2, 24°C); Aspergillus nidulans [Brodhun 2009]
- 738 mM-1 s-1 for oleate (pH 7.2, 24°C); Aspergillus nidulans [Brodhun 2009]
- 840 mM-1 s-1 for oleate (N-terminal 8-dioxygenase domain, pH 6.5, 40°C); Colletotrichum gloeosporioides [Seo 2016a]
- 843 mM-1 s-1 for oleate (recombinant enzyme, whole enzyme activity, pH 6.5, 40°C); Colletotrichum gloeosporioides [Seo 2016a]
- 950 mM-1 s-1 for alpha-linolenate (N-terminal 8-dioxygenase domain, pH 6.5, 40°C); Colletotrichum gloeosporioides [Seo 2016a]
- 954.54 mM-1 s-1 for alpha-linolenate (recombinant enzyme, whole enzyme activity, pH 6.5, 40°C); Colletotrichum gloeosporioides [Seo 2016a]

Specific activity:
- 0.39 µmol/min/mg (purified recombinant enzyme, whole enzyme activity, substrate palmitoleate, pH 6.5, 40°C); Colletotrichum gloeosporioides [Seo 2016a]
- 0.48 µmol/min/mg (purified recombinant enzyme, whole enzyme activity, substrate oleate, pH 6.5, 40°C); Colletotrichum gloeosporioides [Seo 2016a]
- 0.75 µmol/min/mg (purified recombinant enzyme, whole enzyme activity, substrate alpha-linolenate, pH 6.5, 40°C); Colletotrichum gloeosporioides [Seo 2016a]
- 0.87 µmol/min/mg (pH 6.5, 40°C); Colletotrichum gloeosporioides [Seo 2016a]
- 0.87 µmol/min/mg (purified recombinant enzyme, whole enzyme activity, substrate (8R,9Z,12Z)-8-hydroperoxyoctadeca-9,12-dienoate, pH 6.5, 40°C); Colletotrichum gloeosporioides [Seo 2016a]
- 1.17 µmol/min/mg (purified recombinant enzyme, N-terminal domain activity, substrate arachidate, pH 6.5, 40°C); Colletotrichum gloeosporioides [Seo 2016a]
- 1.18 µmol/min/mg (purified recombinant enzyme, N-terminal domain activity, substrate dihomo-gamma-linolenate, pH 6.5, 40°C); Colletotrichum gloeosporioides [Seo 2016a]
- 1.2 µmol/min/mg (purified recombinant enzyme, N-terminal domain activity, substrate eicosadienoate, pH 6.5, 40°C); Colletotrichum gloeosporioides [Seo 2016a]
- 1.39 µmol/min/mg (purified recombinant enzyme, N-terminal domain activity, substrate eicosenoate, pH 6.5, 40°C); Colletotrichum gloeosporioides [Seo 2016a]
- 1.8 µmol/min/mg (pH 7.4, 0°C); Gaeumannomyces graminis [Su 1996]
- 3.2 µmol/min/mg (pH 7.2, 24°C); Aspergillus nidulans [Brodhun 2009]

Function:
- Val-328 of 5,8-LDS does not influence the position of oxygenation in contrast to the homologous residues Val-349 of COX-1 and Leu-384 of 10R-dioxygenase. About 675 amino acids are sufficient to support 8-DOX activity; Aspergillus fumigatus [Hoffmann 2010]
- homology model of 5,8-LDS, overview; Aspergillus fumigatus [Hoffmann 2013]
- homology model of 7,8-LDS, overview; Gaeumannomyces graminis [Hoffmann 2013]
- evolution (homologue dioxygenase-cytochrome P450 (DOX-CYP) is a fusion protein of the animal heme peroxidase (cyclooxygenase) superfamily. Phylogenetic tree of fungal fusion enzymes with homology to the animal heme peroxidase and CYP superfamilies, overview); Colletotrichum graminicola [Sooman 2015]
- malfunction (replacements of Tyr and Cys in the conserved YRWH and FXXGPHXCLG sequences abolished 8R-dioxygenase and hydroperoxide isomerase activities, respectively); Aspergillus fumigatus [Hoffmann 2010]
- metabolism (fungal oxylipins can be formed by two subfamilies of cyclooxygenase-related DOX. The enzymatic activities of the DOX-CYP homologue of Colletotrichum graminicola and the DOX homologue of Fusarium oxysporum. The former oxidizes oleic and linoleic acids in analogy with 7,8-linoleate diol synthases (LDSs), but with the additional biosynthesis of 8,11-dihydroxylinoleic acid. The latter metabolizes fatty acids to hydroperoxides with broad substrate specificity. It oxidizes 20:4n-6 and 18:2n-6 to hydroperoxides with an R configuration at the (n-10) positions, and other n-6 fatty acids in the same way); Colletotrichum graminicola [Sooman 2015]

Source tissue:
- mycelium; Gaeumannomyces graminis, Aspergillus fumigatus, Colletotrichum gloeosporioides, Rhizoctonia solani [Su 1996, Su 1998, Brodowsky 1994a, Oliw 1999, Hoffmann 2010, Seo 2016a, Seo 2016b, Oliw 2018b]

Post-translational modification:
- glycoprotein (7,8-LDS contains five tentative N-linked glycosylation sites, one of which has high probability of glycosylation. This N-glycosylation site, Asn216, is located near the distal heme-binding region along with tentative sites for O-linked glycosylation. Asn216Gln shows no detectable enzyme activity, although expression of Asn216Gln is confirmed by Western blot analysis. alpha-Mannosidase treatment does not change the 8R-dioxygenase activity but abolishes the hydroperoxide isomerase activity. Proper N- and O-linked glycosylation could be important for the hydroperoxide isomerase. Expression of 7,8-LDS in insect cells yields recombinant 7,8-LDS with the native hydroperoxide isomerase activity); Gaeumannomyces graminis [Garscha 2008a]

Variants:
- comparison of substrate specificities of wild-type an d mutant enzymes, overview; Colletotrichum gloeosporioides [Seo 2016a]
- reaction conditions for the production of (7S,8S,9Z,12Z)-dihydroxyoctadeca-9,12-dienoic acid from linoleic acid by recombinant Escherichia coli expressing 7,8-linoleate diol synthase from Glomerella cingulata are optimized using response surface methodology. The optimal reaction conditions are pH 7.0, 18.6°C, 10.8% v/v dimethyl sulfoxide, 44.9 g/l cells, and 14.3 g/l linoleic acid, with agitation at 256 rpm. Under these conditions, recombinant cells produce 7,8-dihydroxy-unsaturated fatty acids in the range of 7.0-9.8 g/l from 14.3 g/l linoleic acid, 14.3 g/l oleic acid, and plant oil hydrolysates such as waste oil and olive oil containing 14.3 g/l linoleic acid or oleic acid. Comparisons of quantitative production of dihydroxy unsaturated fatty acids by microorganisms; Colletotrichum gloeosporioides [Seo 2016b]
- replacements of Tyr and Cys in the conserved YRWH and FXXGPHXCLG sequences abolished 8R-dioxygenase and hydroperoxide isomerase activities, respectively. N-terminal expression constructs of 5,8- and 7,8-LDS (674 of 1079, and 673 of 1165 residues), containing one additional alpha-helix compared to cyclooxygenase-1, yields prominent 8R-DOX activities with apparently unchanged or slightly lower substrate affinities, respectively; Aspergillus fumigatus [Hoffmann 2010]
- replacements of Tyr and Cys in the conserved YRWH and FXXGPHXCLG sequences abolishes 8R-dioxygenase (8-DOX) and hydroperoxide isomerase activities, respectively. Val328 of 5,8-LDS does not influence the position of oxygenation; Aspergillus fumigatus [Hoffmann 2010]
- treatment with alpha-mannosidase to shorten N- and O-linked mannosides inhibis the hydroperoxide isomerase but not the 8(R)-dioxygenase; Gaeumannomyces graminis [Garscha 2008a]
- A891G (site-directed mutagenesis, the mutant converts linoleic acid to 7,8-DiHODE as major product and 8,11-DiHODE as minor product, which is the similar pattern as the wild-type enzyme); Colletotrichum gloeosporioides [Seo 2016a]
- C1005S (the variant exhibits only 8-HPODE formation without 6,8-DiHODE accumulation); Penicillium oxalicum [Seo 2019]
- C1006S (the hydroperoxide isomerase activity of 5,8-LDS mutant is abolished); Aspergillus fumigatus [Hoffmann 2010]
- C1006S/V328F (the mutant forms after reduction of hydroperoxides to alcohols, (8R)-hydroperoxy-(9Z,12Z)-octadecadienoic acid and (10R)-hydroxy-(8E,12Z)-octadecadienoic acid in the same relative amounts); Aspergillus fumigatus [Hoffmann 2010]
- C1006S/V328L (the mutant forms after reduction of hydroperoxides to alcohols, (8R)-hydroperoxy-(9Z,12Z)-octadecadienoic acid and (10R)-hydroxy-(8E,12Z)-octadecadienoic acid in the same relative amounts); Aspergillus fumigatus [Hoffmann 2010]
- C1006S/V328S (the mutant forms after reduction of hydroperoxides to alcohols, (8R)-hydroperoxy-(9Z,12Z)-octadecadienoic acid and (10R)-hydroxy-(8E,12Z)-octadecadienoic acid in the same relative amounts); Aspergillus fumigatus [Hoffmann 2010]
- C1038S (site-directed mutagenesis, the mutant produces a low amount of 7,8-DiHODE with the accumulation of 8-HPODE); Colletotrichum gloeosporioides [Seo 2016a]
- D749A (the mutant shows less than 10% activity of the wild type enzyme); Penicillium oxalicum [Seo 2019]
- E384A (mutant forms only traces of (8R,9Z,12Z)-8-hydroperoxy-9,12-octadecadienoate); Gaeumannomyces graminis [Garscha 2009]
- E728A (the mutant shows less than 10% activity of the wild type enzyme); Penicillium oxalicum [Seo 2019]
- F794E (the mutant acts as 7,8-linoleate diol synthase); Penicillium oxalicum [Seo 2019]
- F794Y (the mutant shows less than 10% activity of the wild type enzyme); Penicillium oxalicum [Seo 2019]
- F798Y (the mutant shows less than 10% activity of the wild type enzyme); Penicillium oxalicum [Seo 2019]
- H1003A (the mutant shows less than 10% activity of the wild type enzyme); Penicillium oxalicum [Seo 2019]
- H1004A (mutant enzyme with abolished 8-hydroperoxide isomerase activity, whereas dioxygenase activity is still present); Aspergillus nidulans [Brodhun 2009]
- H1036A (site-directed mutagenesis, the mutant produces a low amount of 7,8-DiHODE with the accumulation of 8-HPODE); Colletotrichum gloeosporioides [Seo 2016a]
- H1036A/C1038S (site-directed mutagenesis, the double mutant converts linoleic acid to only 8-HPODE); Colletotrichum gloeosporioides [Seo 2016a]
- H203Q (weak activity); Gaeumannomyces graminis [Garscha 2008b]
- H379Q (inactive mutant enzyme); Gaeumannomyces graminis [Garscha 2008b]
- H379Q (inactive mutant enzyme, no 8(R)-dioxygenase activity); Gaeumannomyces graminis [Garscha 2008a]
- I375A (mutant has virtually no dioxygenase activity); Gaeumannomyces graminis [Garscha 2009]
- I841A (the mutant shows more than 110% activity of the wild type enzyme); Penicillium oxalicum [Seo 2019]
- K540L (inactive mutant enzyme); Gaeumannomyces graminis [Garscha 2008b]
- K540Q (inactive mutant enzyme); Gaeumannomyces graminis [Garscha 2008b]
- K540R (inactive mutant enzyme); Gaeumannomyces graminis [Garscha 2008b]
- L334V (inactive mutant enzyme); Gaeumannomyces graminis [Garscha 2009]
- L970A (the mutant shows more than 110% activity of the wild type enzyme); Penicillium oxalicum [Seo 2019]
- M1051A (the mutant shows more than 110% activity of the wild type enzyme); Penicillium oxalicum [Seo 2019]
- M695A (the mutant shows more than 110% activity of the wild type enzyme); Penicillium oxalicum [Seo 2019]
- M883A (the mutant shows more than 110% activity of the wild type enzyme); Penicillium oxalicum [Seo 2019]
- N216Q (inactive mutant enzyme, no 8(R)-dioxygenase activity); Gaeumannomyces graminis [Garscha 2008a]
- N886D (the variant exhibits only 8-HPODE formation without 6,8-DiHODE accumulation); Penicillium oxalicum [Seo 2019]
- N887L (site-directed mutagenesis, the mutant retains (5S,8R)-5,8-dihydroxylinoleate as the main metabolite with an increased formation of 6,8- and 8,11-dihydroxylinoleate); Aspergillus fumigatus [Hoffmann 2013]
- N887Q (site-directed mutagenesis, the mutant retains (5S,8R)-5,8-dihydroxylinoleate as the main metabolite with an increased formation of 6,8- and 8,11-dihydroxylinoleate); Aspergillus fumigatus [Hoffmann 2013]
- N895D (site-directed mutagenesis, the mutant produces a reduced amount of 8-HPODE, compared to wild-type, without the accumulation of DiHODE); Colletotrichum gloeosporioides [Seo 2016a]
- N895L (site-directed mutagenesis, the mutant converts linoleic acid to 7,8-DiHODE as major product and 8,11-DiHODE as minor product, which is the similar pattern as the wild-type enzyme); Colletotrichum gloeosporioides [Seo 2016a]
- N895Q (site-directed mutagenesis, the mutant converts linoleic acid to 7,8-DiHODE as major product and 8,11-DiHODE as minor product, which is the similar pattern as the wild-type enzyme); Colletotrichum gloeosporioides [Seo 2016a]
- N938D (site-directed mutagenesis, the mutation of the 7,8-linoleate diol synthase reduces the hydroperoxide isomerase activity of the enzyme); Gaeumannomyces graminis [Hoffmann 2013]
- N938L (site-directed mutagenesis, the mutation of the 7,8-linoleate diol synthase abolishes the hydroperoxide isomerase activity of the enzyme); Gaeumannomyces graminis [Hoffmann 2013]
- N938Q (site-directed mutagenesis, the mutation of the 7,8-linoleate diol synthase reduces the hydroperoxide isomerase activity of the enzyme); Gaeumannomyces graminis [Hoffmann 2013]
- P1016A (the mutant shows more than 110% activity of the wild type enzyme); Penicillium oxalicum [Seo 2019]
- Q887A (the mutant shows less than 10% activity of the wild type enzyme); Penicillium oxalicum [Seo 2019]
- Q889A (the mutant acts as 8,11-linoleate diol synthase); Penicillium oxalicum [Seo 2019]
- Q889A (the variant exhibits only 8-HPODE formation without 6,8-DiHODE accumulation); Penicillium oxalicum [Seo 2019]
- Q890E (site-directed mutagenesis, the mutant retains (5S,8R)-5,8-dihydroxylinoleate as the main product, but shifts oxygenation from C-5 to C-7 and C-11 and to formation of epoxyalcohols by homolytic scission of (8R)-hydroperoxylinoleic acid); Aspergillus fumigatus [Hoffmann 2013]
- Q890L (site-directed mutagenesis, the mutant shows almost abolished 5,8-linoleate diol synthase activity); Aspergillus fumigatus [Hoffmann 2013]
- Q898E (site-directed mutagenesis, the mutant converts linoleic acid to 8,11-DiHODE as major product and 7,8-DiHODE as minor product); Colletotrichum gloeosporioides [Seo 2016a]
- Q898L (site-directed mutagenesis, the mutant converts linoleic acid to 8,11-DiHODE as major product and 7,8-DiHODE as minor product); Colletotrichum gloeosporioides [Seo 2016a]
- R707A (the variant exhibits only 8-HPODE formation without 6,8-DiHODE accumulation); Penicillium oxalicum [Seo 2019]
- R814A (the mutant shows less than 10% activity of the wild type enzyme); Penicillium oxalicum [Seo 2019]
- R934A (the variant exhibits only 8-HPODE formation without 6,8-DiHODE accumulation); Penicillium oxalicum [Seo 2019]
- T879A (the mutant shows more than 110% activity of the wild type enzyme); Penicillium oxalicum [Seo 2019]
- V1010A (the mutant shows more than 110% activity of the wild type enzyme); Penicillium oxalicum [Seo 2019]
- V330L (the wild-type enzyme forms 98% (8R,9Z,12Z)-8-hydroperoxy-9,12-octadecadienoate and 2% (8E,10R,12Z)-10-hydroperoxy-9,12-octadecadienoate. The V330L mutation augments the formation of (8E,10R,12Z)-10-hydroperoxy-8,12-octadecadienoate 3fold); Gaeumannomyces graminis [Garscha 2009]
- V884A (the mutant shows more than 110% activity of the wild type enzyme); Penicillium oxalicum [Seo 2019]
- Y329F (weak activity); Gaeumannomyces graminis [Garscha 2008b]
- Y329L (inactive mutant enzyme); Gaeumannomyces graminis [Garscha 2008b]
- Y374 (the mutant enzyme shows no detectable activity when incubated with (9Z,12Z)-octadeca-9,12-dienoate as a substrate. When incubated with the intermediate product (8R,9Z,12Z)-8-hydroperoxy-9,12-octadecadienoate it is able to catalyze isomerization to (5S,8R,9Z,12Z)-5,8-dihydroperoxy-9,12-octadecadienoate); Aspergillus nidulans [Brodhun 2009]
- Y374F (mutation in the conserved sequence YRWH results in loss of linoleate 8R-lipoxygenase activity, whereas the hydroperoxide isomerase activity is retained); Aspergillus fumigatus [Hoffmann 2010]
- Y376F (inactive mutant enzyme); Gaeumannomyces graminis [Garscha 2008b]
- Y378F (inactive mutant enzyme); Gaeumannomyces graminis [Garscha 2008b]
- Y378S (inactive mutant enzyme); Gaeumannomyces graminis [Garscha 2008b]
- Y380F (site-directed mutagenesis, the mutant enzyme produces trace amount of 7,8-DiHODE without the accumulation of 8-HPODE when incubated with linoleic acid as substrate); Colletotrichum gloeosporioides [Seo 2016a]
- Y531F (inactive mutant enzyme); Gaeumannomyces graminis [Garscha 2008b]
- Y690F (the mutant shows less than 10% activity of the wild type enzyme); Penicillium oxalicum [Seo 2019]

Subunits:
- homology model of 5,8-LDS, overview; Aspergillus fumigatus [Hoffmann 2013]
- homology model of 7,8-LDS, overview; Gaeumannomyces graminis [Hoffmann 2013]
- the enzyme diol synthase is a fusion protein, consisting of an N-terminal dioxygenase domain and a C-terminal cytochrome P450/hydroperoxide isomerase domain; Colletotrichum gloeosporioides [Seo 2016a]
- homotetramer (4 * 127000, recombinant His-tagged enzyme, SDS-PAGE, 4 * 127413, sequence calculation); Colletotrichum gloeosporioides [Seo 2016a]
- homotrimer (3 * 121000, full-length enzyme, SDS-PAGE); Penicillium oxalicum [Seo 2019]
- tetramer (4 * 108000, calculation from sequence); Gaeumannomyces graminis [Hörnsten 1999]
- tetramer (4 * 110000, SDS-PAGE); Aspergillus nidulans [Brodhun 2009]
- tetramer (4 * 130000, SDS-PAGE); Gaeumannomyces graminis [Oliw 1999]
- tetramer (4 * 130000, gel filtration); Gaeumannomyces graminis [Su 1996]
- trimer (3 * 127000, SDS-PAGE, 3 * 127413, calculated); Colletotrichum gloeosporioides [Seo 2016a]

Molecular weight:
- 108000 Da (4 * 108000, calculation from sequence); Gaeumannomyces graminis [Hörnsten 1999]
- 110000 Da (4 * 110000, SDS-PAGE); Aspergillus nidulans [Brodhun 2009]
- 130000 Da (4 * 130000, SDS-PAGE); Gaeumannomyces graminis [Oliw 1999]
- 130000 Da (4 * 130000, gel filtration); Gaeumannomyces graminis [Su 1996]
- 370000 Da (gel filtration); Penicillium oxalicum [Seo 2019]
- 440000 Da (gel filtration); Aspergillus nidulans [Brodhun 2009]
- 510000 Da (gel filtration); Colletotrichum gloeosporioides [Seo 2016a]
- 510000 Da (recombinant enzyme, gel filtration); Colletotrichum gloeosporioides [Seo 2016a]
- 520000 Da (gel filtration); Gaeumannomyces graminis [Su 1996]

References:
[Su 1996] Su, C.; Oliw, E.H. Purification and characterization of linoleate 8-dioxygenase from the fungus Gaeumannomyces graminis as anovel hemoprotein (1996), J. Biol. Chem., 271, 14112-14118.
[Su 1998] Su, C.; Sahlin, M.; Oliw, E.H. A protein radical and ferryl intermediates are generated by linoleate diol synthase, a ferric hemeprotein with dioxygenase and hydroperoxide isomerase activities (1998), J. Biol. Chem., 273, 20744-20751.
[Hörnsten 1999] Hörnsten, L.; Su, C.; Osbourn, A.E.; Garosi, P.; Hellman, U.; Wernstedt, C.; Oliw, E.H. Cloning of linoleate diol synthase reveals homology with prostaglandin H synthase (1999), J. Biol. Chem., 274, 28219-28224.
[Brodowsky 1994a] Brodowsky, I.D.; Hamberg, M.; Oliw, E.H. BW A4C and other hydroxamic acids are potent inhibitors of linoleic acid 8R-dioxygenase of the fungus Gaeumannomyces graminis (1994), Eur. J. Pharmacol., 254, 43-47.
[Brodowsky 1994b] Brodowsky, I.D.; Zhang, L.Y.; Oliw, E.H.; Hamberg, M. Linoleic acid 8R-dioxygenase and hydroperoxide isomerase of the fungus Gaeumannomyces graminis. Mechanism of catalysis and inhibition (1994), Ann. N. Y. Acad. Sci., 744, 314-316.
[Oliw 1999] Oliw, E.H.; Su, C.; Sahlin, M. Catalytic properties of linoleate diol synthase of the fungus Gaeumannomyces graminis: A comparison with PGH synthases (1999), Adv. Exp. Med. Biol., 469, 679-685.
[Garscha 2008a] Garscha, U.; Oliw, E. Pichia expression and mutagenesis of 7,8-linoleate diol synthase change the dioxygenase and hydroperoxide isomerase (2008), Biochem. Biophys. Res. Commun., 373, 579-583.
[Garscha 2008b] Garscha, U.; Oliw, E.H. Critical amino acids for the 8(R)-dioxygenase activity of linoleate diol synthase. A comparison with cyclooxygenases (2008), FEBS Lett., 582, 3547-3551.
[Brodhun 2009] Brodhun, F.; Goebel, C.; Hornung, E.; Feussner, I. Identification of PpoA from Aspergillus nidulans as a fusion protein of a fatty acid heme dioxygenase/peroxidase and a cytochrome P450 (2009), J. Biol. Chem., 284, 11792-11805.
[Garscha 2009] Garscha, U.; Oliw, E.H. Leucine/valine residues direct oxygenation of linoleic acid by (10R)- and (8R)-dioxygenases: expression and site-directed mutagenesis oF (10R)-dioxygenase with epoxyalcohol synthase activity (2009), J. Biol. Chem., 284, 13755-13765.
[Hoffmann 2010] Hoffmann, I.; Jerneren, F.; Garscha, U.; Oliw, E.H. Expression of 5,8-LDS of Aspergillus fumigatus and its dioxygenase domain. A comparison with 7,8-LDS, 10-dioxygenase, and cyclooxygenase (2010), Arch. Biochem. Biophys., 506, 216-222.
[Hoffmann 2013] Hoffmann, I.; Oliw, E.H. 7,8- and 5,8-linoleate diol synthases support the heterolytic scission of oxygen-oxygen bonds by different amide residues (2013), Arch. Biochem. Biophys., 539, 87-91.
[Seo 2016a] Seo, M.J.; Shin, K.C.; An, J.U.; Kang, W.R.; Ko, Y.J.; Oh, D.K. Characterization of a recombinant 7,8-linoleate diol synthase from Glomerella cingulate (2016), Appl. Microbiol. Biotechnol., 100, 3087-3099 .
[Seo 2016b] Seo, M.J.; Kang, W.R.; Shin, K.C.; Oh, D.K. Production of 7,8-dihydroxy unsaturated fatty acids from plant oils by whole recombinant cells expressing 7,8-linoleate diol synthase from Glomerella cingulata (2016), J. Agric. Food Chem., 64, 8555-8562 .
[Sooman 2015] Sooman, L.; Oliw, E.H. Discovery of a novel linoleate dioxygenase of Fusarium oxysporum and linoleate diol synthase of Colletotrichum graminicola (2015), Lipids, 50, 1243-1252 .
[Seo 2019] Seo, M.J.; Kang, W.R.; Yang, E.J.; Shin, K.C.; Ko, Y.J.; Oh, D.K. Molecular characterization of Penicillium oxalicum 6R,8R-linoleate diol synthase with new regiospecificity (2019), Biochim. Biophys. Acta Mol. Cell Biol. Lipids, 1864, 577-586 .
[Oliw 2018b] Oliw, E.H. Biosynthesis of oxylipins by Rhizoctonia solani with allene oxide and oleate 8S,9S-diol synthase activities (2018), Lipids, 53, 527-537 .